EC 5.3.1.20: ribose isomerase

Reaction catalysed:
- aldehydo-D-ribose = D-ribulose
Other names: D-ribose isomerase
Comments:
- Also acts on L-lyxose and L-rhamnose.
Class: Isomerases (EC 5.-.-.-) > Intramolecular oxidoreductases (EC 5.3.-.-) > Interconverting aldoses and ketoses (EC 5.3.1.-)
Rhea reactions: aldehydo-D-ribose = D-ribulose (RHEA:20796)
